One subsystem of Scott2024 - Genome-scale metabolic model of Clostridium luticellarii (BioModels MODEL2411260001), a genome-scale metabolic model of Clostridium luticellarii: 2 reactions and 2 genes.
The model assigns no subsystems; reactions are grouped by the KEGG pathway of their KEGG reaction, so a group may be only a fragment of its pathway.

- 2-Oxoglutarate + L-Tyrosine <-> 3-(4-Hydroxyphenyl)pyruvate + L-Glutamate in the cytosol. Tyrosine transaminase (EC 2.6.1.57, 2.6.1.5, 2.6.1.9, 2.6.1.1), encoded by CLJU_RS02275. Rhea 15094, 15096; KEGG R00734; MetaNetX MNXR105000.
- H2O + NAD+ + Succinic semialdehyde -> 2 H+ + NADH + Succinate in the cytosol. Succinate-semialdehyde dehydrogenase (NAD) (EC 1.2.1.16, 1.2.1.24), encoded by PRR85740.1. Rhea 13218, 13219; KEGG R00713; MetaNetX MNXR104540.

Genes: CLJU_RS02275, PRR85740.1

Subsystem: Tyrosine metabolism